Organism: Streptomyces avermitilis (strain ATCC 31267 / DSM 46492 / JCM 5070 / NBRC 14893 / NCIMB 12804 / NRRL 8165 / MA-4680)

Sub-pathway: biotin from 7,8-diaminononanoate
Step 1 of 2: ATP-dependent dethiobiotin synthetase BioD, gene bioD (SAV_7091), UniProt Q826T4, EC 6.3.3.3
  (7R,8S)-7,8-diammoniononanoate + CO2 + ATP = (4R,5S)-dethiobiotin + ADP + phosphate + 3 H(+) [RHEA:15805]
  Cofactors: Mg(2+)
  Location: Cytoplasm
  Evidence for the pathway: by sequence model
Step 2 of 2: Biotin synthase, gene bioB (SAV_7093), UniProt Q826T2, EC 2.8.1.6
  (4R,5S)-dethiobiotin + (sulfur carrier)-SH + 2 reduced [2Fe-2S]-[ferredoxin] + 2 S-adenosyl-L-methionine = (sulfur carrier)-H + biotin + 2 5'-deoxyadenosine + 2 L-methionine + 2 oxidized [2Fe-2S]-[ferredoxin] [RHEA:22060]
  Cofactors: [4Fe-4S] cluster, [2Fe-2S] cluster
  Evidence for the pathway: by sequence model

Pathway: biotin biosynthesis (cofactor biosynthesis) in Streptomyces avermitilis (strain ATCC 31267 / DSM 46492 / JCM 5070 / NBRC 14893 / NCIMB 12804 / NRRL 8165 / MA-4680).
